Left side:
- (9S,10R)-epoxy-octadecanoate [(9S,10R)-epoxyoctadecanoate]: CHEBI:137461; formula C18H33O3, charge -1; SMILES CCCCCCCC[C@H]1O[C@H]1CCCCCCCC(=O)[O-]
- H2O [water]: CHEBI:15377; formula H2O, charge 0; SMILES O
Right side:
- 9R,10R-dihydroxyoctadecanoate [(9R,10R)-dihydroxyoctadecanoate]: CHEBI:142837; formula C18H35O4, charge -1; SMILES CCCCCCCC[C@@H](O)[C@H](O)CCCCCCCC(=O)[O-]
Reaction SMILES (left to right): CCCCCCCC[C@H]1O[C@H]1CCCCCCCC(=O)[O-].[H]O[H]>>CCCCCCCC[C@@H](O)[C@H](O)CCCCCCCC(=O)[O-]
Status: approved, chemically balanced.

Literature: PMID:12505783

These participants make up RHEA:58828: (9S,10R)-epoxy-octadecanoate + H2O = 9R,10R-dihydroxyoctadecanoate
